MNXR110912: 2',3,4,4',6'-pentahydroxychalcone:oxygen oxidoreductase

Reaction: 2 trans-2',3,4,4',6'-pentahydroxychalcone (MNXM1371364) + O2 (MNXM735438) = 2 aureusidin (MNXM732100) + 2 H2O (WATER)
Mass and charge balanced.
Compounds:
- trans-2',3,4,4',6'-pentahydroxychalcone (MNXM1371364; chebi:48967), C15H12O6, charge 0, SMILES O=C(/C=C/C1=CC=C(O)C(O)=C1)C1=C(O)C=C(O)C=C1O
- O2 (MNXM735438; chebi:15379), O2, charge 0, SMILES O=O
- aureusidin (MNXM732100; chebi:18149), C15H10O6, charge 0, SMILES O=C1C2=C(O)C=C(O)C=C2O/C1=C\C1=CC(O)=C(O)C=C1
- H2O (WATER; mnx:WATER), H2O, charge 0, SMILES [H]O[H]
EC numbers: 1.21.3.6 (aureusidin synthase)

The same reaction in each source database:
- KEGG R07225 (2',3,4,4',6'-pentahydroxychalcone:oxygen oxidoreductase): 2 Eriodictyol chalcone + Oxygen <=> 2 Aureusidin + 2 H2O
- ModelSEED rxn05001 (2',3,4,4',6'-pentahydroxychalcone:oxygen oxidoreductase; 2',4,4',6'-tetrahydroxychalcone:oxygen oxidoreductase; R07225; aureusidin synthase): O2 + 2 H+ + 2 Eriodictyol chalcone = 2 H2O + 2 Aureusidin
- ModelSEED rxn23831 (2',4,4',6'-tetrahydroxychalcone:oxygen oxidoreductase; 2',3,4,4',6'-pentahydroxychalcone:oxygen oxidoreductase; RXN-3102.v; aureusidin synthase): O2 + 2 H+ + 2 Eriodictyol chalcone = 2 H2O + 2 Aureusidin
